Darifenacin hydrobromide (JAN/USAN)
KEGG drug D01699
Also called: Enablex (TN)

[Properties]
Formula: C28H30N2O2. HBr
Exact mass: 506.1569
Mol weight: 507.46

[Efficacy]
Overactive bladder agent, Muscarinic acetylcholine receptor antagonist

[Targets]
CHRM3

[Pathways of the targets]
Neuroactive ligand-receptor interaction (hsa04080)
Cholinergic synapse (hsa04725)

[Metabolism]
Enzyme: CYP3A4, CYP2D6

[Class]
Neuropsychiatric agent
DG01491  Muscarinic cholinergic receptor antagonist
Metabolizing enzyme substrate
DG01644  CYP2D6 substrate
DG01633  CYP3A/CYP3A4 substrate
DG02913  CYP3A4 substrate

[Classification]
Anatomical Therapeutic Chemical (ATC) classification > G GENITO URINARY SYSTEM AND SEX HORMONES > G04 UROLOGICALS > G04B UROLOGICALS > G04BD Drugs for urinary frequency and incontinence > G04BD10 Darifenacin
USP drug classification > Genitourinary Agents > Antispasmodics, Urinary > Cholinergic Muscarinic Antagonists > Darifenacin
Drug groups > Neuropsychiatric agent > DG01491  Muscarinic cholinergic receptor antagonist > DG00482  Darifenacin
Drug groups > Metabolizing enzyme substrate > DG01644  CYP2D6 substrate > DG00482  Darifenacin
Drug groups > Metabolizing enzyme substrate > DG01633  CYP3A/CYP3A4 substrate > DG02913  CYP3A4 substrate > DG00482  Darifenacin
Target-based classification of drugs > G Protein-coupled receptors > Rhodopsin family > Acetylcholine (muscarinic) > CHRM3
New drug approvals in the USA [br08319.html] > New molecular entities and new therapeutic biological products
New drug approvals in Europe [br08329.html] > European public assessment reports (EPAR) authorised medicine
New drug approvals in the USA, Europe and Japan [br08328.html] > Approval dates by FDA, EMA and PMDA
Drug metabolizing enzymes and transporters [br08309.html] > Drug metabolizing enzymes
Pharmacogenomic biomarkers [br08341.html] > Polymorphisms and mutations affecting drug response

[Comment]
ATC code: G04BD10
Chemical structure group: DG00482
Product (DG00482): D01699<US>

[Cross-references]
CAS: 133099-07-7
PubChem: 7848762
LigandBox: D01699
